The Toxic Hok/Gef Protein (Hok/Gef) Family (TC 1.E.53)

Transporter Classification Database family. Class 1: Channels/Pores; subclass 1.E: Holins.

Members of the Hok/Gef family include a number of small proteins (about 50 amino acid residues), including the highly similar Gef and RelA proteins of E. coli and several plasmid-encoded proteins such as Hok, FimA, SrnB and PndA (Poulsen et al. 1989). These cell-toxic proteins have N-terminal hydrophobic ''signal'' peptides which traverse the cytoplasmic membrane of the bacteria displaying their C-terminal domains in the periplasm (Poulsen et al. 1991). When overexpressed, these proteins are toxic, killing the bacterial cell from the inside, but their normal physiological functions were not known. They appear to mediate programmed cell death in bacteria, and they function in plasmid maintenance by killing plasmid-free cells via a toxin/unstable (protease-sensitive) antitoxin-dependent mechanism. Members of the Hok/Gef family are found in bacteria and archaea, and the E. coli chromosome encodes at least five hok gene paralogues. Gef forms disulfide-linked homodimers. It has been proposed that they oligomerize to form transmembrane channels or pores that dissipate the membrane potential and thereby kill the cell. This conclusion has been substantiated (Brielle et al. 2016). Hok-like proteins are very toxic to most Gram-negative species and also to some extent to Gram-positive bacteria (Gerdes et al. 1997). Induction of Hok leads to loss of the cell membrane potential, arrest of respiration, efflux of small molecules (i.e. Mg2+ and ATP), influx of small extracellular molecules (i.e. ONPG) and even influx of periplasmic proteins such as RNase I. By phase contrast microscopy, the cells change morphology to so-called ''ghost-cells'' after induction of Hok protein synthesis. These ghost cells are characterized by condensed cell poles and a centrally located clearing, and resemble the ghost cells (empty cell shells) formed after induction of the lysis gene of φx174. Furthermore, the srnB gene of F complements mutations in the φx174 BS gene , which encodes a holin. Thus the Hok family of proteins bears functional resemblance to holins (TC subclass 1.E). The holins create holes or pores in the inner cell membrane, thereby releasing a phage-encoded endolysin to the periplasm, where the enzyme degrades the cell wall. Thus, the Hok-like proteins kill the cells by mediating irreversible damage to the host cell membrane.